Reaction: Mn2+ + PEP synthetase <-> Enzyme-ligand complex (SABIO-RK)

Escherichia coli: pyruvate, water dikinase (EC 2.7.9.2), ppsA (P23538). Source: Phosphoenolpyruvate synthetase of Escherichia coli. Purification, some properties, and the role of divalent metal ions (PMID 4319237).
  - Mn2+ + PEP synthetase => Enzyme-ligand complex